# Squalene <=> Hopane-29-acetate
KEGG reaction R08535

Equation:
Squalene <=> Hopane-29-acetate

Compounds:
- Squalene (C00751, C30H50)
- Hopane-29-acetate (C08627, C32H54O2)

Substrate-product pairs:
- Squalene / Hopane-29-acetate (RC02163)

Pathways:
- Biosynthesis of various alkaloids (map00996)
- Biosynthesis of secondary metabolites (map01110)

Comment:
- unclear reaction
- multi-step reaction
- incomplete reaction
